Nsp4_Nsp6_stable (SBML model, repository COVID-19-Causal-Reasoning/CovidPathways)

Organism: Homo sapiens


Species
- Nsp3:Nsp4:Nsp6_complex: symbol csa39; levels 0-1
- Nsp4_ALG11_complex_ER: symbol csa15; levels 0-1
- Nsp4:DNAJC11_complex: symbol csa12; levels 0-1
- F-ATPase:Nsp6_complex: symbol csa43; levels 0-1
- Nsp4:NUP210_complex_nucleus: symbol csa13; levels 0-1
- Nsp4:NUP210_complex_ER: symbol csa14; levels 0-1
- SIGMAR1:Drugs_complex: symbol csa53; levels 0-1
- Nsp6:SIGMAR1_complex_nucleus: symbol csa19; levels 0-1
- V-ATPase:Nsp6_complex_endosome: symbol csa34; levels 0-1; UniProt Q15904 ATP6AP1
- V-type_space_proton_space_ATPase_complex: symbol csa94; levels 0-1; fixed; GO:0046611
- TIM complex:Nsp4_complex: symbol csa27; levels 0-1
- V-ATPase:Nsp6_complex_ER: symbol csa32; levels 0-1
- TOM complex_complex: symbol csa24; levels 0-1; fixed
- F-ATPase_complex: symbol csa42; levels 0-1; fixed; UniProt O75964 ATP5MG
- V-ATPase_complex_ER: symbol csa30; levels 0-1
- NUP210:Selinexor_complex: symbol csa44; levels 0-1
- P-ATPase_complex: symbol csa41; levels 0-1; fixed; UniProt Q9H7F0 ATP13A3
- P-ATPase:Nsp6_complex: symbol csa40; levels 0-1
- Nsp4:IDE_complex_cytoplasm: symbol csa4; levels 0-1
- SLC6A15:Nsp6_complex: symbol csa45; levels 0-1
- SLC6A15:Orf9c_complex: symbol csa47; levels 0-1
- SLC6A15:M_complex: symbol csa48; levels 0-1
- SLC6A15:Loratadine_complex: symbol csa49; levels 0-1
- V-ATPase_complex_endosome: symbol csa33; levels 0-1; UniProt Q15904 ATP6AP1
- ATP6AP1:Bafilomycin A1_complex: symbol csa50; levels 0-1
- Nsp6:SIGMAR1_complex_ER: symbol csa18; levels 0-1
- Nsp4:IDE_complex_cytoplasm: symbol csa2; levels 0-1
- Nsp6:SIGMAR1_complex_cytoplasm: symbol csa92; levels 0-1
- Nsp4_ALG11_complex_ER: symbol csa93; levels 0-1
- Nsp4 (+)_rna: symbol sa3; levels 0-1
- Nsp4: symbol sa4; levels 0-1
- IDE_cytoplasm: symbol sa8; levels 0-1; fixed; UniProt P14735 IDE
- NUP210_ER: symbol sa9; levels 0-1; fixed; UniProt Q8TEM1 NUP210
- DNAJC11: symbol sa13; levels 0-1; fixed; UniProt Q9NVH1 DNAJC11
- ALG11_ER: symbol sa14; levels 0-1; fixed; UniProt Q2TAA5 ALG11
- Nsp6 (+)_rna: symbol sa47; levels 0-1
- Nsp6: symbol sa48; levels 0-1
- SIGMAR1_ER: symbol sa53; levels 0-1; fixed; UniProt Q99720 SIGMAR1
- Nsp3 (+)_rna: symbol sa160; levels 0-1
- Nsp3: symbol sa162; levels 0-1
- Plasma membrane organization_phenotype: symbol sa164; levels 0-1; GO:0007009
- Selinexor_drug: symbol sa187; levels 0-1; fixed
- Bafilomycin A1_drug: symbol sa188; levels 0-1; fixed
- SLC6A15: symbol sa191; levels 0-1; fixed; UniProt Q8IY34 SLC15A3
- Orf9c: symbol sa192; levels 0-1; fixed
- M: symbol sa193; levels 0-1; fixed
- Loratadine_drug: symbol sa200; levels 0-1; fixed
- Several drugs_drug: symbol sa212; levels 0-1; fixed
- Nsp6 (-)_rna: symbol sa218; levels 0-1
- Nsp3 (-)_rna: symbol sa219; levels 0-1
- Nsp4 (-)_rna: symbol sa220; levels 0-1
- ATP6AP1: symbol sa223; levels 0-1; fixed; UniProt Q15904 ATP6AP1
- NUP210_nucleus: symbol sa224; levels 0-1; UniProt Q8TEM1 NUP210
- IDE_cytoplasm: symbol sa225; levels 0-1; UniProt P14735 IDE
- SIGMAR1_nucleus: symbol sa226; levels 0-1; UniProt Q99720 SIGMAR1
- SIGMAR1_cytoplasm: symbol sa227; levels 0-1; UniProt Q99720 SIGMAR1
- ALG11_ER: symbol sa230; levels 0-1; UniProt Q2TAA5 ALG11
- H+_ion: symbol sa233; levels 0-1; CHEBI:15378

Logical rules
- Nsp3:Nsp4:Nsp6_complex: level 1 if sa162 = 1 and sa48 = 1 and sa4 = 1; otherwise 0
   inputs: Nsp3 (activates), Nsp6 (activates), Nsp4 (activates)
   PMID 32353859, PMID 29128390
   From SARS-COV-1: Through similar assays, the region PL2pro−NAB−βSM was found to interact with Nsp4 as well as Nsp12 (Pan et al., 2008). The SARS-CoV PL2pro was further shown to bind ORF7a and Nsp6 by using proteomics analysis (Neuman et al., 2008). [PMID:29128390]
- Nsp4_ALG11_complex_ER (csa15): level 1 if sa4 = 1 and sa14 = 1; otherwise 0
   inputs: Nsp4 (activates), ALG11_ER (sa14) (activates)
   PMID 32353859
   [PMID: 32353859]
- Nsp4:DNAJC11_complex: level 1 if sa4 = 1 and sa13 = 1; otherwise 0
   inputs: Nsp4 (activates), DNAJC11 (activates)
   PMID 32353859
   Nsp6 binds DNAJC11 [PMID: 32353859]
- F-ATPase:Nsp6_complex: level 1 if sa48 = 1 and csa42 = 1; otherwise 0
   inputs: Nsp6 (activates), F-ATPase_complex (activates)
   PMID 32353859
   Nsp6 binds ATP5MG [PMID: 32353859]
- Nsp4:NUP210_complex_nucleus: level 1 if csa14 = 1; otherwise 0
   inputs: Nsp4:NUP210_complex_ER (activates)
   PMID 14517331
- Nsp4:NUP210_complex_ER: level 1 if sa4 = 1 and sa9 = 1; otherwise 0
   inputs: Nsp4 (activates), NUP210_ER (activates)
   PMID 32353859
   Nsp6 binds NUP210 [PMID: 32353859]
- SIGMAR1:Drugs_complex: level 1 if sa212 = 1 and sa53 = 1; otherwise 0
   inputs: Several drugs_drug (activates), SIGMAR1_ER (activates)
   PMID 32353859
- Nsp6:SIGMAR1_complex_nucleus: level 1 if csa18 = 1; otherwise 0
   inputs: Nsp6:SIGMAR1_complex_ER (activates)
   PMID 10406945
- V-ATPase:Nsp6_complex_endosome: level 1 if csa32 = 1; otherwise 0
   inputs: V-ATPase:Nsp6_complex_ER (activates)
- TIM complex:Nsp4_complex: level 1 if sa4 = 1 and csa24 = 1; otherwise 0
   inputs: Nsp4 (activates), TOM complex_complex (activates)
   PMID 32353859, PMID 32353859
   Nsp6 binds TIMM9, 10, 10B and 29. [PMID: 32353859]
- V-ATPase:Nsp6_complex_ER: level 1 if sa48 = 1 and csa30 = 1; otherwise 0
   inputs: Nsp6 (activates), V-ATPase_complex_ER (activates)
   PMID 32353859
   Nsp6 binds ATP6AP1 [PMID: 32353859]
- V-ATPase_complex_ER: level 1 if csa94 = 1 and sa223 = 1; otherwise 0
   inputs: V-type_space_proton_space_ATPase_complex (activates), ATP6AP1 (activates)
- NUP210:Selinexor_complex: level 1 if sa9 = 1 and sa187 = 1; otherwise 0
   inputs: NUP210_ER (activates), Selinexor_drug (activates)
   PMID 32353859
- P-ATPase:Nsp6_complex: level 1 if sa48 = 1 and csa41 = 1; otherwise 0
   inputs: Nsp6 (activates), P-ATPase_complex (activates)
   PMID 32353859
   Nsp6 binds ATP13A3 [PMID: 32353859]
- Nsp4:IDE_complex_cytoplasm (csa4): level 1 if csa2 = 1; otherwise 0
   inputs: Nsp4:IDE_complex_cytoplasm (csa2) (activates)
   IDE can be found in cytosol, extracellular region or secreted, mitochondrion, nucleus, peroxisome and plasma Membrane [https://www.uniprot.org/uniprot/P14735#subcellular_location]
- SLC6A15:Nsp6_complex: level 1 if sa48 = 1 and sa191 = 1; otherwise 0
   inputs: Nsp6 (activates), SLC6A15 (activates)
   PMID 32353859
   [PMID: 32353859]
- SLC6A15:Orf9c_complex: level 1 if sa191 = 1 and sa192 = 1; otherwise 0
   inputs: SLC6A15 (activates), Orf9c (activates)
   PMID 32353859
- SLC6A15:M_complex: level 1 if sa191 = 1 and sa193 = 1; otherwise 0
   inputs: SLC6A15 (activates), M (activates)
   PMID 32353859
- SLC6A15:Loratadine_complex: level 1 if sa191 = 1 and sa200 = 1; otherwise 0
   inputs: SLC6A15 (activates), Loratadine_drug (activates)
   PMID 32353859
   [PMID: 32353859]
- V-ATPase_complex_endosome: level 1 if csa30 = 1; otherwise 0
   inputs: V-ATPase_complex_ER (activates)
- ATP6AP1:Bafilomycin A1_complex: level 1 if sa223 = 1 and sa188 = 1; otherwise 0
   inputs: ATP6AP1 (activates), Bafilomycin A1_drug (activates)
   PMID 32353859
   [PMID: 32353859]
- Nsp6:SIGMAR1_complex_ER: level 1 if sa48 = 1 and sa53 = 1; otherwise 0
   inputs: Nsp6 (activates), SIGMAR1_ER (activates)
   PMID 32353859
   Nsp6 binds SIGMAR1 [PMID: 32353859]
- Nsp4:IDE_complex_cytoplasm (csa2): level 1 if sa4 = 1 and sa8 = 1; otherwise 0
   inputs: Nsp4 (activates), IDE_cytoplasm (sa8) (activates)
   PMID 32353859
   Nsp6 binds IDE [PMID: 32353859]
- Nsp6:SIGMAR1_complex_cytoplasm: level 1 if csa18 = 1; otherwise 0
   inputs: Nsp6:SIGMAR1_complex_ER (activates)
   PMID 10406945
- Nsp4_ALG11_complex_ER (csa93): level 1 if csa15 = 1; otherwise 0
   inputs: Nsp4_ALG11_complex_ER (csa15) (activates)
- Nsp4 (+)_rna: level 1 if sa220 = 1; otherwise 0
   inputs: Nsp4 (-)_rna (activates)
   PMID 32353859
- Nsp4: level 1 if sa3 = 1; otherwise 0
   inputs: Nsp4 (+)_rna (activates)
   PMID 32353859
- Nsp6 (+)_rna: level 1 if sa218 = 1; otherwise 0
   inputs: Nsp6 (-)_rna (activates)
   PMID 32353859
- Nsp6: level 1 if sa47 = 1; otherwise 0
   inputs: Nsp6 (+)_rna (activates)
   PMID 32353859
- Nsp3 (+)_rna: level 1 if sa219 = 1; otherwise 0
   inputs: Nsp3 (-)_rna (activates)
   PMID 32353859
- Nsp3: level 1 if sa160 = 1; otherwise 0
   inputs: Nsp3 (+)_rna (activates)
   PMID 32353859
- Plasma membrane organization_phenotype: level 1 if csa39 = 1; otherwise 0
   inputs: Nsp3:Nsp4:Nsp6_complex (activates)
   From SARS-COV-1: Co-expression of Nsp3, Nsp4, and Nsp6 can induce DMV formation in SARS-CoV-infected cells but the same result was not observed when Nsp3 lacking its C-terminal third (residues 1319–1922) was co-expressed with Nsp4 and Nsp6 (Angelini et al., 2013). [PMID:29128390] doi:10.1101/2020.03.22.002386
- Nsp6 (-)_rna: level 1 if sa47 = 1; otherwise 0
   inputs: Nsp6 (+)_rna (activates)
   PMID 32353859
- Nsp3 (-)_rna: level 1 if sa160 = 1; otherwise 0
   inputs: Nsp3 (+)_rna (activates)
   PMID 32353859
- Nsp4 (-)_rna: level 1 if sa3 = 1; otherwise 0
   inputs: Nsp4 (+)_rna (activates)
   PMID 32353859
- NUP210_nucleus: level 1 if sa9 = 1; otherwise 0
   inputs: NUP210_ER (activates)
   PMID 14517331
- IDE_cytoplasm (sa225): level 1 if sa8 = 1; otherwise 0
   inputs: IDE_cytoplasm (sa8) (activates)
- SIGMAR1_nucleus: level 1 if sa53 = 1; otherwise 0
   inputs: SIGMAR1_ER (activates)
   PMID 10406945
- SIGMAR1_cytoplasm: level 1 if sa53 = 1; otherwise 0
   inputs: SIGMAR1_ER (activates)
   PMID 10406945
- ALG11_ER (sa230): level 1 if sa14 = 1; otherwise 0
   inputs: ALG11_ER (sa14) (activates)
- H+_ion: level 1 if csa94 = 1; otherwise 0
   inputs: V-type_space_proton_space_ATPase_complex (activates)
   PMID 22335796